Automatic matches of the figure's words to Homo sapiens gene names (unchecked): TLR4, TAM, IL1B

Caption: Canonical and noncanonical pathways of inflammasome activation.Notes: (A) Canonical inflammasome activation (canonical pathway). (i) Lipopolysaccharide (LPS) is detected by TLR4, (ii) initiating the NF-κB signaling pathway. (iii) This upregulates transcription of the inactive precursor pro-IL-1β, pro-IL-18, and pro-caspase-11. (iv) A second inflammatory signal (eg, a pathogen- [PAMP] or danger-associated molecular pattern [DAMP] is detected, (v) triggering the formation of the molecular complex – the inflammasome. (vi) This initiates cleavage and activation of pro-caspase-1, pro-IL-1β, and pro-IL-18, (vii) allowing secretion of IL-1β and IL-18 from the cell. (B) Non-canonical inflammasome activation (non-canonical pathway). (i) When LPS is present in abundance or is contained within vacuoles, it is able to enter the intracellular environment independent of TLR4. (ii) GBPs promote vacuolar lysis, causing entry of LPS into the cytosol of the cell. (iii) Pro-caspase-11 detects cytosolic LPS, (iv) initiating the formation of the inflammasome, as well as (v) pyroptosis of the cell. (vi) Formation of the NLRP3 inflammasome also leads to the release of cytokines by similar mechanisms to the canonical pathway.Abbreviations: ASC, apoptosis-associated speck-like protein containing a caspase-recruitment domain; NLRP3, The NOD-like receptor pyrin-domain containing 3; TLR4, Toll-like receptor 4; IL, interleukin; GBPs, guanylate-binding proteins.
Paper: Novel perspectives on non-canonical inflammasome activation. Catherine Emma Diamond, et al. Immunotargets Ther. 2015;4:131-141. PMC4918253, Figure 2
Pathway figure: Canonical and noncanonical pathways of inflammasome activation.Notes: (A) Canonical inflammasome activation (canonical pathway)
